PD 117302
Rattus norvegicus, Comparative Toxicogenomics Database, MeSH C054718

Effects on cell and tissue processes:
- PD 117302 results in increased positive regulation of urine volume, in Urine (PMID 8968362)
